Pathway figure: Calcium-sensing receptor AcCaS regulates chloroplast immunity in kiwifruit by competitively binding with Ca2+ or the Psa effector
Paper: Calcium-sensing receptor AcCaS regulates chloroplast immunity in kiwifruit by competitively binding with Ca2+ or the Psa effector. Rui Li, et al. Hortic Res. 2025 Dec;12(12). PMC12682068, F7

Caption: The functioning model of the HopAU1-Ca2+-AcCaS pathway during Psa–kiwifruit interaction
